Automatic matches of the figure's words to Homo sapiens gene names (unchecked): CGAS, MSC

Caption: X-ray induces DNA damage in MSCs and activates cGAS–STING pathway, and consequently the downstream ISGs, including chemokine CCL5. Upregulated CCL5 in MSCs promotes the recruitment of macrophages into lung, and facilitates the colonization of tumor cells.
Paper: Irradiation induces cancer lung metastasis through activation of the cGAS–STING–CCL5 pathway in mesenchymal stromal cells. Zhiyuan Zheng, et al. Cell Death Dis. 2020 May;11(5):326. PMC7206094, F6
Pathway figure: Irradiation induces cancer lung metastasis through activation of the cGAS–STING–CCL5 pathway in mesenchymal stromal cells
